H2AC25 (Homo sapiens): relations recorded in Comparative Toxicogenomics Database
This database curates links between chemicals and genes. Its gene-to-gene pairs are inferred by rule, often only because both genes are linked to the same chemical, so the cited papers may not show a direct effect.

H2AC25 has its expression controlled by PIK3CA [PMID 20453058]; TGFB1 [PMID 30165855].
H2AC25 is affected by 17beta-estradiol [PMID 30165855, 31614463]; Copper [PMID 20971185]; Enterolactone [PMID 19167446]; Lactic Acid [PMID 30851411]; N(alpha)-methyl-L-tryptophan [PMID 31054353]; aristolochic acid A [PMID 33212167]; benzo[a]pyrene diol epoxide I [PMID 19150397]; berberine [PMID 27311644]; bilirubin IXalpha [PMID 20196124]; cisplatin [PMID 22023808, 27594783]; cobalt dichloride [PMID 19376846]; copper(II) sulfate [PMID 19549813]; coumestrol [PMID 19167446]; cyclosporin A [PMID 19770486, 22147139]; dieldrin [PMID 31068361]; hydrogen peroxide [PMID 21179406]; iron dichloride [PMID 35984750]; isotretinoin [PMID 20436886]; menadione [PMID 20044591]; pentanal [PMID 26079696]; propanal [PMID 26079696]; silicon dioxide [PMID 23806026]; sunitinib [PMID 31533062]; thapsigargin [PMID 22378314]; trichostatin A [PMID 28542535].
H2AC25 is affected by tunicamycin [PMID 29453283]; valproic acid [PMID 23179753, 23527032, 29154799].